Caption: Effect of estrogen (E2) on endothelial nitric oxide synthase (eNOS). E2 binds to estrogen receptors α or β (ERα/β) in two locations: membrane-associated or cytosolic. As discussed in the text, binding of E2 to the membrane-associated form activates the phosphoinositide-3-kinase/protein kinase B (PI3 K/AkT) pathway leading to phosphorylation of eNOS at serine 1177. This increases eNOS activity and production of NO. Binding of E2 to cytosolic ERα/β leads to translocation of the bound receptor into the nucleus. There the liganded receptor binds to co-regulators and DNA response elements on the eNOS gene to initiate transcription and increase eNOS mRNA production. mRNA is then translated by the ribosome to increase eNOS protein production
Paper: Hormonal modulation of endothelial NO production. Sue P. Duckles, et al. Pflugers Arch. ;459(6):841-851. PMC2865573, F1
Pathway figure: Effect of estrogen (E2) on endothelial nitric oxide synthase (eNOS)
